Mapt (MGI:MGI:97180)
GO-CAM causal activity model. Organism: Mus musculus.

Annotated activities:
- Mapt has microtubule binding [PMID 18202255]
- Mapt acts causally upstream of or within negative regulation of intracellular transport [PMID 16536727]
- Mapt acts causally upstream of or within axon extension (occurs in hippocampus; occurs in CNS neuron (sensu Vertebrata)) [PMID 11891784, PMID 20338169]
- Mapt acts causally upstream of or within mitochondrion transport along microtubule (occurs in CNS neuron (sensu Vertebrata); occurs in hippocampus) [PMID 16536727]
- Mapt acts causally upstream of or within axonogenesis (occurs in CNS neuron (sensu Vertebrata); occurs in hippocampus) [PMID 11891784]
- Mapt acts causally upstream of or within neuron migration (occurs in hippocampus layer; results in movement of CNS neuron (sensu Vertebrata)) [PMID 19695252]
- Mapt acts causally upstream of or within axo-dendritic transport (occurs in CNS neuron (sensu Vertebrata); occurs in hippocampus) [PMID 20829454]
- Mapt acts causally upstream of or within microtubule cytoskeleton organization (occurs in cerebellum; occurs in CNS neuron (sensu Vertebrata)) [PMID 8202139]
- Mapt acts causally upstream of or within adult walking behavior [PMID 19074461]
- Mapt acts causally upstream of or within regulation of microtubule-based movement [PMID 18202255]
- Mapt acts causally upstream of or within regulation of autophagy [GO_REF:0000008]
- Mapt has protein binding [PMID 18346207]
- Mapt has protein binding; input Ywhaz [PMID 19014373]
- Mapt has protein binding; input Ppp3ca [PMID 18639592]
- Mapt has protein binding; input 2610042L04Rik [PMID 23986251]
Other statements:
- CNS neuron (sensu Vertebrata)
- Mapt (located in axon (part of cerebellar hemisphere; part of CNS neuron (sensu Vertebrata))) [PMID 3147150]
- Mapt (located in axon (part of cerebellum vermis; part of CNS neuron (sensu Vertebrata))) [PMID 3147150]
- Mapt (located in axon (part of neuron; part of dentate gyrus)) [PMID 12074840]
- Mapt (located in axon) [PMID 15834957]
- Mapt (located in axoneme (part of fibroblast)) [PMID 19004860]
- Mapt (located in cytoplasm (part of hippocampus; part of CNS neuron (sensu Vertebrata))) [PMID 20338169]
- Mapt (located in microtubule cytoskeleton (part of neuron)) [PMID 12074840]
- Mapt (located in nucleus (part of hippocampus; part of CNS neuron (sensu Vertebrata))) [PMID 20338169]
- Mapt (located in postsynaptic density) [PMID 17114649]
- axon extension (occurs in hippocampus) [PMID 16536727]